L-isoleucine biosynthesis in Kocuria rhizophila (strain ATCC 9341 / DSM 348 / NBRC 103217 / DC2201)

Class: Amino-acid biosynthesis

Sub-pathway: L-isoleucine from 2-oxobutanoate
Step 2 of 4: Ketol-acid reductoisomerase (NADP(+)), gene ilvC (KRH_10230), UniProt B2GFJ7, EC 1.1.1.86
  (2R)-2,3-dihydroxy-3-methylbutanoate + NADP(+) = (2S)-2-acetolactate + NADPH + H(+) [RHEA:22068]
  (2R,3R)-2,3-dihydroxy-3-methylpentanoate + NADP(+) = (S)-2-ethyl-2-hydroxy-3-oxobutanoate + NADPH + H(+) [RHEA:13493]
  Cofactors: Mg(2+)
  Function: Involved in the biosynthesis of branched-chain amino acids (BCAA). Catalyzes an alkyl-migration followed by a ketol-acid reduction of (S)-2-acetolactate (S2AL) to yield (R)-2,3-dihydroxy-isovalerate. In the isomerase reaction, S2AL is rearranged via a Mg-dependent methyl migration to produce 3-hydroxy-3-methyl-2-ketobutyrate (HMKB). In the reductase reaction, this 2-ketoacid undergoes a metal-dependent reduction by NADPH to yield (R)-2,3-dihydroxy-isovalerate.
  Evidence for the pathway: by sequence model
Step 3 of 4: Dihydroxy-acid dehydratase, gene ilvD (KRH_02560), UniProt B2GLR9, EC 4.2.1.9
  (2R)-2,3-dihydroxy-3-methylbutanoate => 3-methyl-2-oxobutanoate + H2O [RHEA:24809]
  (2R,3R)-2,3-dihydroxy-3-methylpentanoate => (S)-3-methyl-2-oxopentanoate + H2O [RHEA:27694]
  Cofactors: [2Fe-2S] cluster, Mg(2+)
  Function: Functions in the biosynthesis of branched-chain amino acids. Catalyzes the dehydration of (2R,3R)-2,3-dihydroxy-3-methylpentanoate (2,3-dihydroxy-3-methylvalerate) into 2-oxo-3-methylpentanoate (2-oxo-3-methylvalerate) and of (2R)-2,3-dihydroxy-3-methylbutanoate (2,3-dihydroxyisovalerate) into 2-oxo-3-methylbutanoate (2-oxoisovalerate), the penultimate precursor to L-isoleucine and L-valine, respectively.
  Evidence for the pathway: by sequence model
